Regulon: PrpR regulon
Organism: Acinetobacter baumannii AB0057
Source: RegPrecise 3
Regulator type: Transcription factor
Regulation mode: repressor
Size: 4 genes in 1 operons
Method: comparative genomics reconstruction; positions are relative to the first gene's start codon
Biological process: Methylcitrate utilization
Effector: 2-methylcitrate
Regulator family: GntR/Others
Regulator locus tag: AB57_0121
Regulog: PrpR - Moraxellaceae

Regulated operons:
- prpR-prpB-prpC-acnD. Sites: ATTGTCTACAAT at -291 (score 5.3); AGTGTCAACAAT at -75 (score 4.8); ATTGTCGACAAT at -12 (score 5.8). Genes: prpR (AB57_0121): Propionate catabolism transcriptional regulator, GntR family; prpB (AB57_0122): Methylisocitrate lyase (EC 4.1.3.30); prpC (AB57_0123): 2-methylcitrate synthase (EC 2.3.3.5); acnD (AB57_0124): Aconitate hydratase, predicted 2-methylcitrate dehydratase FeS dependent (EC 4.2.1.79).
